# Baculoviridae DNA-directed RNA polymerase subunit LEF-9
KEGG ortholog K26136
Symbol: LEF-9

[Functional classification]
- KEGG Orthology (KO) > Brite Hierarchies > Viral protein families > Viral proteins
- Viral proteins > dsDNA viruses > Autographa californica nuclear polyhedrosis virus

[References]
- Guarino LA et al. A virus-encoded RNA polymerase purified from baculovirus-infected cells. J Virol 72:7985-91 (1998) PMID:9733837
